# Globoside Gb4Cer

SwissLipids class SLM:000501401.
Synonyms: N-acetyl-beta-D-galactosaminyl-(1->3)-alpha-D-galactosyl-(1->4)-beta-D-galactosyl-(1->4)-beta-D-glucosyl-(1<->1')-ceramide
Parent class: Globoside
Formula: C30H50N2O23R2
SMILES: [C@H]([C@@H](*)O)(NC(=O)*)CO[C@@H]1O[C@@H]([C@@H](O[C@@H]2O[C@@H]([C@H](O[C@@H]3[C@@H]([C@@H](O[C@H]4[C@@H]([C@H]([C@@H](O)[C@H](O4)CO)O)NC(C)=O)[C@H]([C@@H](CO)O3)O)O)[C@@H]([C@H]2O)O)CO)[C@@H]([C@H]1O)O)CO
ChEBI: CHEBI:88167
Subclasses: Globoside Gb4Cer (d18:1(4E)); Globoside Gb4Cer (d18:0); Globoside Gb4Cer (t18:0)
PMIDs: 10506200, 1418679, 14573676, 8855242